A pathway in Homo sapiens.

Steps of the pathway (the order is not curated; it follows the arrows of the diagram):
1. Cibacron blue inhibits CRYL1 (PMID 15809331)
2. Malonate inhibits CRYL1 (PMID 15809331)
3. L-gulonate is converted to 3-dehydro-L-gulonate (catalysed by CRYL1; Rhea 12889; PMID 15809331)

Also drawn, without a connecting line: NADH; NAD+

Gene products (1): CRYL1

Small molecules: NAD+ (CHEBI:15846), Cibacron blue (PubChem-compound 172469), 3-dehydro-L-gulonate (ChEBI 57655), Malonate (CHEBI:38083), NADH (CHEBI:16908), L-gulonate (ChEBI 13115)

This is the pathway: 13q12 or CRYL1 copy number variation
Homo sapiens pathway, WikiPathways WP5405
Classified as: disease pathway; chromosomal deletion syndrome; disease of mental health; chromosomal duplication syndrome

Deletion or duplication of the CRYL1 gene located at chromosome 13q12 (chr13:20977806-21100012 (GRCh37)) is a risk factor for psychiatric disorders (Kirov et al. 2014).

References:
- Ishikura S et al. (2005) Structural and functional characterization of rabbit and human L-gulonate 3-dehydrogenase. J Biochem. PMID 15809331